Pathway figure: Resistance and response to insulin by mTORC1
Paper: Type 2 diabetes – unmet need, unresolved pathogenesis, mTORC1-centric paradigm. Jacob Bar-Tana. Rev Endocr Metab Disord. 2020;21(4):613-629. PMC7560924, Fig. 5
Text mining of the figure suggests these Homo sapiens genes: GRB2, TSC2, TSC1, RHEB

Caption: Resistance and response to insulin by mTORC1. Hyperactive mTORC1 inhibits the IR-Akt transduction pathway resulting in resistance to insulin and deranged glycemic control. Concomitantly, insulin-induced hyperactivation of mTORC1 by the IR-Erk/RSK transduction pathway drives the non-glycemic diseases of T2D. Inhibition of the IR-Akt transduction pathway by hyperactive mTORC1 results in activating the IR-Erk/RSK pathway and in mTORC1 hyper activation
